putranjivain A
organism not stated, Comparative Toxicogenomics Database, MeSH C479122

Effects on cell and tissue processes:
- [putranjivain A results in decreased abundance of Calcium] which results in decreased histamine secretion involved in inflammatory response, in Mast Cells (PMID 24361550)
